2,3,5,6-tetrachlorohydroquinone
Rattus norvegicus, Comparative Toxicogenomics Database, MeSH C044578

2,3,5,6-tetrachlorohydroquinone binds to protein:
- Ttr (PMID 2043046)
